MNXR145537: 2-O-(6-phospho-alpha-D-mannosyl)-D-glycerate 6-phosphomannohydrolase

Reaction: (R)-glycerate + alpha-D-mannose 6-phosphate = (2R)-2-O-(6-phospho-alpha-D-mannosyl)-glycerate + H2O
Mass and charge balanced.
Compounds:
- (R)-glycerate (MNXM1136254; chebi:16659), C3H5O4, charge -1, SMILES O=C([O-])[C@H](O)CO
- alpha-D-mannose 6-phosphate (MNXM1364108; chebi:60332), C6H11O9P, charge -2, SMILES O=P([O-])([O-])OC[C@H]1O[C@H](O)[C@@H](O)[C@@H](O)[C@@H]1O
- (2R)-2-O-(6-phospho-alpha-D-mannosyl)-glycerate (MNXM734567; chebi:60331), C9H14O12P, charge -3, SMILES O=C([O-])[C@@H](CO)O[C@H]1O[C@H](COP(=O)([O-])[O-])[C@@H](O)[C@H](O)[C@@H]1O
- H2O (WATER; mnx:WATER), H2O, charge 0, SMILES [H]O[H]
EC numbers: 3.2.1; 3.2.1.-; 3.2.1.170 (mannosylglycerate hydrolase)

The same reaction in each source database:
- KEGG R09645: 2-O-(6-Phospho-alpha-mannosyl)-D-glycerate + H2O <=> D-Mannose 6-phosphate + D-Glycerate
- MetaCyc RXN0-5216: 2-O-(6-phospho-alpha-D-mannosyl)-D-glycerate + H2O => D-mannopyranose 6-phosphate + D-glycerate
- Rhea 27866: (2R)-2-O-(6-phospho-alpha-D-mannosyl)-glycerate + H2O = alpha-D-mannose 6-phosphate + (R)-glycerate
- ModelSEED rxn08884 (2-O-(6-phospho-alpha-D-mannosyl)-D-glycerate 6-phosphomannohydrolase; 2-O-(6-phospho-alpha-D-mannosyl)-D-glycerate acylhydrolase; 2-O-(6-phospho-mannosyl)-D-glycerate hydrolase; 2-O-alpha-mannosyl-6-phosphate-D-glycerate hydrolase; R09645; alpha-mannosidase (ambiguous); mannosylglycerate hydrolase; mngB (gene name)): H2O + 2(alpha-D-Mannosyl-6-phosphate)-D-glycerate = Glycerate + D-mannose-6-phosphate
- ModelSEED rxn30985 (RXN0-5216; 2-O-(6-phospho-alpha-D-mannosyl)-D-glycerate 6-phosphomannohydrolase; 2-O-(6-phospho-alpha-D-mannosyl)-D-glycerate acylhydrolase; 2-O-(6-phospho-mannosyl)-D-glycerate hydrolase; 2-O-alpha-mannosyl-6-phosphate-D-glycerate hydrolase; alpha-mannosidase (ambiguous); mannosylglycerate hydrolase; mngB (gene name); reac_1157): H2O + 2(alpha-D-Mannosyl-6-phosphate)-D-glycerate = Glycerate + D-mannose-6-phosphate
